Tricarboxylic acid cycle in Acidithiobacillus ferrooxidans (strain ATCC 53993 / BNL-5-31) (Leptospirillum ferrooxidans (ATCC 53993))

Class: Carbohydrate metabolism

Sub-pathway: succinate from succinyl-CoA (ligase route)
Step 1 of 1: Succinate--CoA ligase [ADP-forming] subunit beta, gene sucC (Lferr_0587), UniProt B5EMG2, EC 6.2.1.5
  succinyl-CoA + ADP + phosphate => succinate + ATP + CoA [RHEA:17661]
  succinyl-CoA + GDP + phosphate => GTP + succinate + CoA [RHEA:22120]
  Cofactors: Mg(2+)
  Function: Succinyl-CoA synthetase functions in the citric acid cycle (TCA), coupling the hydrolysis of succinyl-CoA to the synthesis of either ATP or GTP and thus represents the only step of substrate-level phosphorylation in the TCA. The beta subunit provides nucleotide specificity of the enzyme and binds the substrate succinate, while the binding sites for coenzyme A and phosphate are found in the alpha subunit.
  Evidence for the pathway: by sequence model
